Melanin biosynthesis

Organism: Homo sapiens
Source: Reactome R-HSA-5662702; GO: melanin biosynthetic process (GO:0042438)

Parent pathway: Amino acid and derivative metabolism

Melanin biosynthesis takes place in specialized cells called melanocytes, within membrane-bound organelles referred to as melanosomes. Melanosomes are transferred via dendrites to surrounding keratinocytes. Keratinocytes and melanocytes are collectively known as 'the epidermal melanin unit'. Each melanocyte is in contact with approximately 40 keratinocytes in the basal and suprabasal layers (Cichorek et al. 2013). Melanocytes are distributed in the epidermis, hair follicles, the inner ear and the eye (Yamaguchi et al. 2007, Tolleson 2005).
Melanocytes in mammals and birds produce two chemically distinct types of melanin, black to brown eumelanin and yellow to reddish-brown pheomelanin (Ito & Wakamatsu 2008, Simon et al. 2009, d'Ischia et al. 2013). These differ in their responses to UV radiation; eumelanin has the ability to convert absorbed light energy into heat energy (Meredith & Riesz 2004) and to detoxify reactive oxygen species (ROS) (Bustamante et al. 1993), while pheomelanin is a phototoxic pro-oxidant (Samokhvalov 2005). Most natural melanin pigments contain eumelanin and pheomelanin (Ito & Wakamatsu 2003) and are termed 'mixed' melanins. Neuromelanins are mixed melanin-like pigments which are mainly found in neurons of the substantia nigra and locus coeruleus (Fedorow et al. 2005). Synthesis of NM may prevent the accumulation of toxic catechol derivatives (Zecca et al. 2003). NM can sequester a variety of potentially damaging molecules such as beta-carbolines, heavy metal ions and 1-methyl-4-phenylpyridinium (MPP+) (D'Amato et al. 1986), a drug which causes Parkinson's Disease-like symptoms. Models suggest that mixed melanogenesis occurs in three stages (Ito et al. 2000). The initial stage of melanin biosynthesis is the production of cysteinyldopas, which continues while sufficient cysteine is available. The second stage is the oxidation of cysteinyldopas to produce pheomelanin, which continues while cysteinyldopa concentration is sufficiently high. The last stage is the production of eumelanin, which begins when cysteinyldopas and cysteine are depleted. The ratio of eumelanin to pheomelanin is determined by tyrosinase activity and the availability of tyrosine and cysteine (Land et al. 2003).
Evidence (PubMed): 16291526, 8302773, 12950725, 17635904, 3080808, 18435614, 23710556, 15068035, 14585596, 24278043, 15458368, 19627559, 11041366, 12950732, 15784302

Steps in order:

Reaction 1: L-tyrosine + O2 => L-dopaquinone + H2O
Melanogenesis is initiated with the first step of tyrosine oxidation to dopaquinone, catalyzed by tyrosinase (Mason 1948, Hearing et al. 1980). This first step is the rate-limiting step in melanin synthesis; the remainder of the reaction sequence can proceed spontaneously at a physiological pH value (Halaban et al. 2002, Land et al. 2003).
The melanocyte-specific transporter protein (OCA2, aka P protein, pink-eyed dilution protein homolog) is postulated to play a role in the processing and intracellular trafficking of tyrosinase (TYR) in the melanosome (Potterf et al. 1998, Toyofuku et al. 2002). It is a 110-kDa integral melanosomal protein with 12 predicted transmembrane domains, suggesting a transport function but its exact physiological role is still unknown. In humans, mutations in the OCA2 gene result in oculocutaneous albinism type 2, a disorder of pigmentation characterised by reduced biosynthesis of melanin in the skin, hair and eyes. This disorder is analogous to the pink-eyed dilution phenotype seen in mice with defective Oca2 (Toyofuku et al. 2002). A single SNP in the OCA2 gene is the major determinant of brown and/or blue eye colour (Sturm 2009).
The membrane-associated transporter protein SLC45A2 (melanoma antigen AIM1, MATP) shows sequence and structural similarity to sucrose transport proteins yet its actual physiological substrate and role is still unclear. Mutations in SLC45A2 cause misrouting of tyrosinase similar to the cellular phenotype of OCA2 and cause oculocutaneous albinism type 4 (OCA4) (Cullinane et al. 2011).
O2 + L-Tyr → H2O + L-Dopaquinone
Compartment: melanosome lumen
Catalyst: TYR:2xCu2+ [melanosome membrane], catechol oxidase activity (EC 1.10.3.1)
Activators (+): SLC45A2 [melanosome membrane] | OCA2 [melanosome membrane]
Where:
  L-Tyr = L-tyrosine zwitterion
  L-Dopaquinone = L-dopaquinone zwitterion
  TYR:2xCu2+ = complex of TYR, 2 Cu2+
Evidence (PubMed): 12028586, 6766744, 12950725, 18920770, 9770375, 21677667, 19297406, 11812790
Followed by: step 2, step 7

Reaction 2: Dopaquinone transforms to Leucodopachrome (Cyclodopa)
Dopaquinone is highly reactive and in the absence of sulfhydryl compounds it undergoes the intramolecular addition of the amino group to produce an intermediate, leucodopachrome (also termed cyclodopa). A redox exchange between cyclodopa and dopaquinone then gives rise to dopachrome, an orange-red intermediate (Raper 1927, Mason et al. 1948) and dopa. This latter reaction is considered the source of dopa formed during melanogenesis (Ito & Wakamatsu 2008).
L-Dopaquinone → Leucodopachrome
Compartment: melanosome lumen
Where:
  Leucodopachrome = leucodopachrome zwitterion
Evidence (PubMed): 16743827, 18435614, 18920770
Followed by: step 3, step 10, step 7

Reaction 3: Dopa is oxidized to dopaquinone by TYR
Dopa is a substrate of tyrosinase, which can oxidize it to dopaquinone (Young et al. 1974).
2 Dopa + O2 → 2 H2O + 2 L-Dopaquinone
Compartment: melanosome lumen
Catalyst: TYR:2xCu2+ [melanosome membrane], catechol oxidase activity (EC 1.10.3.1)
Where:
  Dopa = L-dopa zwitterion
Evidence (PubMed): 4853153
Followed by: step 4

Reaction 4: Dopaquinone, cysteine form CD isomers
In the presence of sulfhydryl compounds such as cysteine, dopaquinone reacts to produce several cysteinyldopa (CD) isomers, 5-S-cysteinyldopa (5SCD) and 2-S-cysteinyldopa (2SCD) in 74% and 14% yields, respectively (Ito & Prota 1977, Thompson et al. 1985). 2,5-S,S'-dicysteinyldopa (DiCD) is produced in a 5% yield. Further oxidation of the thiol adducts leads to the formation of pheomelanin via benzothiazine intermediates.
L-Cys + L-Dopaquinone → CD isomers
Compartment: melanosome lumen
Where:
  L-Cys = L-cysteine zwitterion
  CD isomers = any of Cysteinyldopa, 2-S-Cysteinyldopa, 2,5-S,S'-dicysteinyldopa
  Cysteinyldopa = 5-S-cysteinyldopa zwitterion
Evidence (PubMed): 408183, 3933569
Followed by: step 5

Reaction 5: CD isomers transform to BTCA, BZ, ODHBT
Following the formation of cysteinyldopa (CD) isomers, pheomelanogenesis continues with the redox exchange of CD isomers with dopaquinone (DQ), generating cysteinyldopaquinone (CDQ). Once formed, CDQ rapidly cyclizes via attack of the cysteinyl side-chain amino group on the carbonyl group to produce a cyclic ortho-quinonimine intermediate (QI) (Napolitano et al. 1994, Land & Riley 2000). Redox exchange between CD and QI leads to the production of a reduced form of QI, 3,4-dihydro-1,4-benzothiazine-3-carboxylic acid (DHBTCA) and CDQ (Napolitano et al. 2000, Wakamatsu et al. 2009).
QI rapidly undergoes rearrangement, with or without decarboxylation, leading to 2H-1,4-benzothiazine (BT) and its 3-carboxy derivative, 2H-1,4-benzothiazine-3-carboxylic acid (BTCA) (Napolitano et al. 1994, 2008). The ratio of BT to BTCA depends on many factors including the pH of the medium and the presence or absence of metal ions (Di Donato et al. 2002, Napolitano et al. 2000). BT and BTCA are unstable, decaying in seconds. Modifications of the benzothiazine moiety of BT and BTCA lead to the formation of 3-oxo-3,4-dihydro-1,4-benzothiazine (ODHBT) and benzothiazole (BZ) (Napolitano et al. 1999, 2008).
The reactions beyond BT and BTCA which ultimately lead to the production of pheomelanin appear to be very complex (Di Donato & Napolitano 2003). Zn2+ promotes retention of the carboxyl group in BTCA while Fe3+ accelerates the ring contraction of BT to BZ (Di Donato et al. 2002). Production of ODHBT is increased by the presence of hydrogen peroxide (Di Donato et al. 2002).
CD isomers + L-Dopaquinone → Dopa + BTCA, BZ, ODHBT
Compartment: melanosome lumen
Where:
  BTCA, BZ, ODHBT = any of BTCA, BZ, ODHBT
  BTCA = 7-(2-amino-2-carboxyethyl)-5-hydroxy-2H-1,4-benzothiazine-3-carboxylic acid
  BZ = 6-(2-amino-2-carboxyethyl)-4-hydroxybenzothiazole
  ODHBT = 7-(2-amino-2-carboxyethyl)-5-hydroxy-3,4-dihydro-2H-1,4-benzothiazin-3-one
Evidence (PubMed): 12049796, 10952395, 18435615, 10806337, 10490271, 12950733, 19493317
Followed by: step 6

Reaction 6: pheomelanin formation
The last stage of pheomelanogenesis is the oxidative polymerization of BT, BTCA, and the products of secondary modifications of the benzothiazine moieties of these to form pheomelanin. Several dimeric and trimeric intermediates have been identified (Napolitano et al. 2001) but it is unclear whether these are major components of natural pheomelanin pigments. Most studies have used powerful chemical oxidants (Di Donato et al. 2002, Napolitano et al. 2008). which may lead to a pheomelanogenesis process that differs from the in vivo process (Wakamatsu et al. 2008).
BTCA, BZ, ODHBT → pheomelanin
Compartment: melanosome lumen
Evidence (PubMed): 12049796, 11597214, 18435615, 19493317

Reaction 7: Leucodopachrome, L-Dopaquinone transform to Dopachrome, L-Dopa
A redox exchange between leucodopachrome (cyclodopa) and dopaquinone gives rise to dopachrome, an orange-red intermediate (Raper 1927, Mason et al. 1948) and dopa. This reaction is considered the source of dopa formed during melanogenesis (Ito & Wakamatsu 2008).
Leucodopachrome + L-Dopaquinone → Dopa + Dopachrome
Compartment: melanosome lumen
Where:
  Dopachrome = L-dopachromate
Evidence (PubMed): 16743827, 18435614, 18920770
Followed by: step 8

Reaction 8: Dopachrome is transformed to DHICA by DCT
Dopachrome is converted to DHICA by DCT (Dopachrome tautomerase, Tyrosinase-related protein 2) (Tsukamoto et al. 1992, Kroumpouzos et al. 1994, Bouchard et al. 1994).
Dopachrome → DHICA
Compartment: melanosome lumen
Catalyst: DCT:2xZn2+ [melanosome membrane], dopachrome isomerase activity (EC 5.3.3.12)
Where:
  DHICA = 5,6-dihydroxyindole-2-carboxylate
  DCT:2xZn2+ = complex of DCT, 2 Zn2+
Evidence (PubMed): 1537333, 8306979, 8048919
Followed by: step 9, step 11

Reaction 9: TYRP1 oxidises DHICA to IQCA
5,6-dihydroxyindole-2-carboxylic acid oxidase (TYRP1, aka gp75, CAS2, TRP-1) is an abundant protein in the melanosome membrane which, amongst other functions, can oxidise 5,6-dihydroxyindole-2-carboxylic acid (DHICA) into the corresponding 5,6-indolequinone-2-carboxylic acid (IQCA), thus promoting the incorporation of DHICA units into eumelanin (Olivares et al. 2001). Oculocutaneous albinism (OCA) is an autosomal recessive disorder caused by either complete lack of or a reduction of melanin biosynthesis in melanocytes. Mutations in TYRP1 cause OCA3, aka Rufous oculocutaneous albinism. Tyrosinase activity is normal and patients have only a moderate reduction of melanin. Darker-skinned sufferers have bright copper-red colouration of the skin and hair (Kamaraj & Purohit 2014, Rooryck et al. 2006).
2 DHICA + O2 → 2 H2O + 2 IQCA
Compartment: melanosome lumen
Catalyst: TYRP1 [melanosome membrane], catechol oxidase activity (EC 1.10.3.1)
Where:
  IQCA = indole-5,6-quinone-2-carboxylate
Evidence (PubMed): 25093188, 11171088, 16704458

Reaction 10: Dopachrome transforms to DHI
Dopachrome spontaneously tautomerizes into 5,6-dihydroxyindole (DHI) via decarboxylation at physiological pH (Mason et al. 1948, Wakamatsu & Ito 1988, Kishida et al. 2015). This is usually a minor process of melanin synthesis in vivo. However, in human hair follicular melanocytes, it predominates (Commo et al. 2012).
Dopachrome → DHI + CO2
Compartment: melanosome lumen
Where:
  DHI = 5,6-dihydroxyindole
Evidence (PubMed): 22017184, 18920770, 25450182, 3394933
Followed by: step 11

Reaction 11: DHI and DHICA polymerize forming eumelanin
Eumelanin is a stacked, aggregated oligomer, or heterogeneous polymer consisting of units representing different oxidative states of 5,6-dihydroxyindole (DHI) and 5,6-dihydroxyindole-2-carboxylic acid (DHICA), plus pyrrole units derived from their peroxidative cleavage (Meredith & Sarna 2006, Ito & Wakamatsu 2008). Eumelanin was thought to consist mostly of DHI but this was reconsidered when chemical degradation revealed that natural eumelanins include DHI and DHICA units in a nearly equal ratio (Ito 1986, d'Ischia et al. 2013). DHICA is produced by tautomerization of dopachrome.The oxidative polymerization of DHI can be catalyzed by Tyrosinase (TYR) (Tripathi et al. 1992) but may also be effectively catalysed by redox exchange with dopaquinone (Edge et al. 2006). Redox is likely to be less efficient for DHICA. In mice, the tyrosinase-related protein Tyrp1 can oxidize DHICA (Kobayashi et al. 1994) but human TYRP1 is unable to catalyze the same reaction (Boissy et al. 1998). Instead, human TYR oxidizes DHICA, DHI, tyrosine and dopa.
DHI, DHICA + L-Dopaquinone → Eumelanin + Dopa
Compartment: melanosome lumen
Catalyst: TYR:2xCu2+ [melanosome membrane], catechol oxidase activity (EC 1.10.3.1)
Where:
  DHI, DHICA = any of DHI, DHICA
Evidence (PubMed): 9758418, 3089298, 18435614, 23710556, 7813420, 1429711, 16965273, 17083485

Participating genes (5): DCT, OCA2, SLC45A2, TYR, TYRP1